Text mining of the figure suggests these Homo sapiens genes: SP2, CTNNB1, MMP9, 100187907, NFATC1

Caption: Schematic diagram illustrating the promotion of bone formation by incorporating Sr2+ on the surface of titanium-based materials. The incorporation of Sr2+ has a dual effect: firstly, it promotes the adhesion and proliferation of osteoblasts by activating the classical Wnt/β-catenin signaling pathway. This activation increases the expression of proteins and growth factors such as alkaline phosphatase (ALP), bone sialoprotein (BSP), osteocalcin (OCN), osteopontin (OPN), insulin-like growth factor (IGF), transforming growth factor (TGF), fibroblast growth factor (FGF), stimulating osteogenic differentiation and mineralization of osteoblasts, ultimately promoting bone formation. Secondly, Sr2+ regulates osteoclast differentiation through the RANK/RANKL axis, inhibiting the expression of osteoclast-associated genes like tartrate-resistant acid phosphatase (TRAP), matrix metalloproteinase (MMP9), and activated T-nuclear factor c1 (NFATc1), thereby suppressing bone resorption driven by osteoclasts
Paper: Advancements in incorporating metal ions onto the surface of biomedical titanium and its alloys via micro-arc oxidation: a research review. Xue’e Zhang, et al. Front Chem. 2024;12(NA). PMC10917964, F3
Pathway figure: Schematic diagram illustrating the promotion of bone formation by incorporating Sr2+ on the surface of titanium-based materials
